Pathway: tetrahydrofolate interconversion
Organism: Thermotoga neapolitana (strain ATCC 49049 / DSM 4359 / NBRC 107923 / NS-E)

Class: One-carbon metabolism

Member: Serine hydroxymethyltransferase, gene glyA (CTN_1864), UniProt B9KAQ7, EC 2.1.2.1
  (6R)-5,10-methylene-5,6,7,8-tetrahydrofolate + glycine + H2O = (6S)-5,6,7,8-tetrahydrofolate + L-serine [RHEA:15481]
  Cofactors: pyridoxal 5'-phosphate
  Location: Cytoplasm
  Function: Catalyzes the reversible interconversion of serine and glycine with tetrahydrofolate (THF) serving as the one-carbon carrier. This reaction serves as the major source of one-carbon groups required for the biosynthesis of purines, thymidylate, methionine, and other important biomolecules. Also exhibits THF-independent aldolase activity toward beta-hydroxyamino acids, producing glycine and aldehydes, via a retro-aldol mechanism.
  Evidence for the pathway: by sequence model
